Taz1p (UniProt N1NWI7) (part 31 of 35)

Organism: Saccharomyces cerevisiae S288C

Metabolites:
CL(14:1(11Z)/14:1(11Z)/15:0/27:0); CL(14:1(11Z)/14:1(11Z)/15:0/27:1(11Z)); CL(14:1(11Z)/14:1(11Z)/15:0/27:1(9Z)); CL(14:1(11Z)/14:1(11Z)/15:0/29:0); CL(14:1(11Z)/14:1(11Z)/15:1(11Z)/23:1(11Z)); CL(14:1(11Z)/14:1(11Z)/15:1(11Z)/23:1(9Z)); CL(14:1(11Z)/14:1(11Z)/15:1(11Z)/25:0); CL(14:1(11Z)/14:1(11Z)/15:1(11Z)/25:1(11Z)); CL(14:1(11Z)/14:1(11Z)/15:1(11Z)/25:1(9Z)); CL(14:1(11Z)/14:1(11Z)/15:1(11Z)/27:0); CL(14:1(11Z)/14:1(11Z)/15:1(11Z)/27:1(11Z)); CL(14:1(11Z)/14:1(11Z)/15:1(11Z)/27:1(9Z)); CL(14:1(11Z)/14:1(11Z)/15:1(11Z)/29:0); CL(14:1(11Z)/14:1(11Z)/15:1(9Z)/23:1(11Z)); CL(14:1(11Z)/14:1(11Z)/15:1(9Z)/23:1(9Z)); CL(14:1(11Z)/14:1(11Z)/15:1(9Z)/25:0); CL(14:1(11Z)/14:1(11Z)/15:1(9Z)/25:1(11Z)); CL(14:1(11Z)/14:1(11Z)/15:1(9Z)/25:1(9Z)); CL(14:1(11Z)/14:1(11Z)/15:1(9Z)/27:0); CL(14:1(11Z)/14:1(11Z)/15:1(9Z)/27:1(11Z)); CL(14:1(11Z)/14:1(11Z)/15:1(9Z)/27:1(9Z)); CL(14:1(11Z)/14:1(11Z)/15:1(9Z)/29:0); CL(14:1(11Z)/14:1(11Z)/16:0/16:1(11Z)); CL(14:1(11Z)/14:1(11Z)/16:0/16:1(9Z)); CL(14:1(11Z)/14:1(11Z)/16:0/18:0); CL(14:1(11Z)/14:1(11Z)/16:0/18:1(11Z)); CL(14:1(11Z)/14:1(11Z)/16:0/18:1(9Z)); CL(14:1(11Z)/14:1(11Z)/16:0/20:0); CL(14:1(11Z)/14:1(11Z)/16:0/20:1(11Z)); CL(14:1(11Z)/14:1(11Z)/16:0/20:1(13Z)); CL(14:1(11Z)/14:1(11Z)/16:0/22:0); CL(14:1(11Z)/14:1(11Z)/16:0/22:1(11Z)); CL(14:1(11Z)/14:1(11Z)/16:0/22:1(9Z)); CL(14:1(11Z)/14:1(11Z)/16:0/24:0); CL(14:1(11Z)/14:1(11Z)/16:0/24:1(11Z)); CL(14:1(11Z)/14:1(11Z)/16:0/24:1(9Z)); CL(14:1(11Z)/14:1(11Z)/16:0/26:0); CL(14:1(11Z)/14:1(11Z)/16:0/26:1(11Z)); CL(14:1(11Z)/14:1(11Z)/16:0/26:1(9Z)); CL(14:1(11Z)/14:1(11Z)/16:0/28:0); CL(14:1(11Z)/14:1(11Z)/16:0/28:1(11Z)); CL(14:1(11Z)/14:1(11Z)/16:0/28:1(9Z)); CL(14:1(11Z)/14:1(11Z)/16:1(11Z)/18:0); CL(14:1(11Z)/14:1(11Z)/16:1(11Z)/18:1(11Z)); CL(14:1(11Z)/14:1(11Z)/16:1(11Z)/18:1(9Z)); CL(14:1(11Z)/14:1(11Z)/16:1(11Z)/20:0); CL(14:1(11Z)/14:1(11Z)/16:1(11Z)/20:1(11Z)); CL(14:1(11Z)/14:1(11Z)/16:1(11Z)/20:1(13Z)); CL(14:1(11Z)/14:1(11Z)/16:1(11Z)/22:0); CL(14:1(11Z)/14:1(11Z)/16:1(11Z)/22:1(11Z)); CL(14:1(11Z)/14:1(11Z)/16:1(11Z)/22:1(9Z)); CL(14:1(11Z)/14:1(11Z)/16:1(11Z)/24:0); CL(14:1(11Z)/14:1(11Z)/16:1(11Z)/24:1(11Z)); CL(14:1(11Z)/14:1(11Z)/16:1(11Z)/24:1(9Z)); CL(14:1(11Z)/14:1(11Z)/16:1(11Z)/26:0); CL(14:1(11Z)/14:1(11Z)/16:1(11Z)/26:1(11Z)); CL(14:1(11Z)/14:1(11Z)/16:1(11Z)/26:1(9Z)); CL(14:1(11Z)/14:1(11Z)/16:1(11Z)/28:0); CL(14:1(11Z)/14:1(11Z)/16:1(11Z)/28:1(11Z)); CL(14:1(11Z)/14:1(11Z)/16:1(11Z)/28:1(9Z)); CL(14:1(11Z)/14:1(11Z)/16:1(9Z)/18:0); CL(14:1(11Z)/14:1(11Z)/16:1(9Z)/18:1(11Z)); CL(14:1(11Z)/14:1(11Z)/16:1(9Z)/18:1(9Z)); CL(14:1(11Z)/14:1(11Z)/16:1(9Z)/20:0); CL(14:1(11Z)/14:1(11Z)/16:1(9Z)/20:1(11Z)); CL(14:1(11Z)/14:1(11Z)/16:1(9Z)/20:1(13Z)); CL(14:1(11Z)/14:1(11Z)/16:1(9Z)/22:0); CL(14:1(11Z)/14:1(11Z)/16:1(9Z)/22:1(11Z)); CL(14:1(11Z)/14:1(11Z)/16:1(9Z)/22:1(9Z)); CL(14:1(11Z)/14:1(11Z)/16:1(9Z)/24:0); CL(14:1(11Z)/14:1(11Z)/16:1(9Z)/24:1(11Z)); CL(14:1(11Z)/14:1(11Z)/16:1(9Z)/24:1(9Z)); CL(14:1(11Z)/14:1(11Z)/16:1(9Z)/26:0); CL(14:1(11Z)/14:1(11Z)/16:1(9Z)/26:1(11Z)); CL(14:1(11Z)/14:1(11Z)/16:1(9Z)/26:1(9Z)); CL(14:1(11Z)/14:1(11Z)/16:1(9Z)/28:0); CL(14:1(11Z)/14:1(11Z)/16:1(9Z)/28:1(11Z)); CL(14:1(11Z)/14:1(11Z)/16:1(9Z)/28:1(9Z)); CL(14:1(11Z)/14:1(11Z)/18:0/18:1(11Z)); CL(14:1(11Z)/14:1(11Z)/18:0/18:1(9Z)); CL(14:1(11Z)/14:1(11Z)/18:0/20:0); CL(14:1(11Z)/14:1(11Z)/18:0/20:1(11Z)); CL(14:1(11Z)/14:1(11Z)/18:0/20:1(13Z)); CL(14:1(11Z)/14:1(11Z)/18:0/22:0); CL(14:1(11Z)/14:1(11Z)/18:0/22:1(11Z)); CL(14:1(11Z)/14:1(11Z)/18:0/22:1(9Z)); CL(14:1(11Z)/14:1(11Z)/18:0/24:0); CL(14:1(11Z)/14:1(11Z)/18:0/24:1(11Z)); CL(14:1(11Z)/14:1(11Z)/18:0/24:1(9Z)); CL(14:1(11Z)/14:1(11Z)/18:0/26:0); CL(14:1(11Z)/14:1(11Z)/18:0/26:1(11Z)); CL(14:1(11Z)/14:1(11Z)/18:0/26:1(9Z)); CL(14:1(11Z)/14:1(11Z)/18:1(11Z)/20:0); CL(14:1(11Z)/14:1(11Z)/18:1(11Z)/20:1(11Z)); CL(14:1(11Z)/14:1(11Z)/18:1(11Z)/20:1(13Z)); CL(14:1(11Z)/14:1(11Z)/18:1(11Z)/22:0); CL(14:1(11Z)/14:1(11Z)/18:1(11Z)/22:1(11Z)); CL(14:1(11Z)/14:1(11Z)/18:1(11Z)/22:1(9Z)); CL(14:1(11Z)/14:1(11Z)/18:1(11Z)/24:0); CL(14:1(11Z)/14:1(11Z)/18:1(11Z)/24:1(11Z)); CL(14:1(11Z)/14:1(11Z)/18:1(11Z)/24:1(9Z)); CL(14:1(11Z)/14:1(11Z)/18:1(11Z)/26:0); CL(14:1(11Z)/14:1(11Z)/18:1(11Z)/26:1(11Z)); CL(14:1(11Z)/14:1(11Z)/18:1(11Z)/26:1(9Z)); CL(14:1(11Z)/14:1(11Z)/18:1(9Z)/20:0); CL(14:1(11Z)/14:1(11Z)/18:1(9Z)/20:1(11Z)); CL(14:1(11Z)/14:1(11Z)/18:1(9Z)/20:1(13Z)); CL(14:1(11Z)/14:1(11Z)/18:1(9Z)/22:0); CL(14:1(11Z)/14:1(11Z)/18:1(9Z)/22:1(11Z)); CL(14:1(11Z)/14:1(11Z)/18:1(9Z)/22:1(9Z)); CL(14:1(11Z)/14:1(11Z)/18:1(9Z)/24:0); CL(14:1(11Z)/14:1(11Z)/18:1(9Z)/24:1(11Z)); CL(14:1(11Z)/14:1(11Z)/18:1(9Z)/24:1(9Z)); CL(14:1(11Z)/14:1(11Z)/18:1(9Z)/26:0); CL(14:1(11Z)/14:1(11Z)/18:1(9Z)/26:1(11Z)); CL(14:1(11Z)/14:1(11Z)/18:1(9Z)/26:1(9Z)); CL(14:1(11Z)/14:1(11Z)/20:0/20:1(11Z)); CL(14:1(11Z)/14:1(11Z)/20:0/20:1(13Z)); CL(14:1(11Z)/14:1(11Z)/20:0/22:0); CL(14:1(11Z)/14:1(11Z)/20:0/22:1(11Z)); CL(14:1(11Z)/14:1(11Z)/20:0/22:1(9Z)); CL(14:1(11Z)/14:1(11Z)/20:0/24:0); CL(14:1(11Z)/14:1(11Z)/20:0/24:1(11Z)); CL(14:1(11Z)/14:1(11Z)/20:0/24:1(9Z)); CL(14:1(11Z)/14:1(11Z)/20:1(11Z)/22:0); CL(14:1(11Z)/14:1(11Z)/20:1(11Z)/22:1(11Z)); CL(14:1(11Z)/14:1(11Z)/20:1(11Z)/22:1(9Z)); CL(14:1(11Z)/14:1(11Z)/20:1(11Z)/24:0); CL(14:1(11Z)/14:1(11Z)/20:1(11Z)/24:1(11Z)); CL(14:1(11Z)/14:1(11Z)/20:1(11Z)/24:1(9Z)); CL(14:1(11Z)/14:1(11Z)/20:1(13Z)/22:0); CL(14:1(11Z)/14:1(11Z)/20:1(13Z)/22:1(11Z)); CL(14:1(11Z)/14:1(11Z)/20:1(13Z)/22:1(9Z)); CL(14:1(11Z)/14:1(11Z)/20:1(13Z)/24:0); CL(14:1(11Z)/14:1(11Z)/20:1(13Z)/24:1(11Z)); CL(14:1(11Z)/14:1(11Z)/20:1(13Z)/24:1(9Z)); CL(14:1(11Z)/14:1(11Z)/22:0/22:1(11Z)); CL(14:1(11Z)/14:1(11Z)/22:0/22:1(9Z)); CL(14:1(11Z)/14:1(9Z)/14:1(11Z)/18:0); CL(14:1(11Z)/14:1(9Z)/14:1(11Z)/18:1(11Z)); CL(14:1(11Z)/14:1(9Z)/14:1(11Z)/18:1(9Z)); CL(14:1(11Z)/14:1(9Z)/14:1(11Z)/20:0); CL(14:1(11Z)/14:1(9Z)/14:1(11Z)/20:1(11Z)); CL(14:1(11Z)/14:1(9Z)/14:1(11Z)/20:1(13Z)); CL(14:1(11Z)/14:1(9Z)/14:1(11Z)/22:0); CL(14:1(11Z)/14:1(9Z)/14:1(11Z)/22:1(11Z)); CL(14:1(11Z)/14:1(9Z)/14:1(11Z)/22:1(9Z)); CL(14:1(11Z)/14:1(9Z)/14:1(11Z)/24:0); CL(14:1(11Z)/14:1(9Z)/14:1(11Z)/24:1(11Z)); CL(14:1(11Z)/14:1(9Z)/14:1(11Z)/24:1(9Z)); CL(14:1(11Z)/14:1(9Z)/14:1(11Z)/26:0); CL(14:1(11Z)/14:1(9Z)/14:1(11Z)/26:1(11Z)); CL(14:1(11Z)/14:1(9Z)/14:1(11Z)/26:1(9Z)); CL(14:1(11Z)/14:1(9Z)/14:1(11Z)/28:0); CL(14:1(11Z)/14:1(9Z)/14:1(11Z)/28:1(11Z)); CL(14:1(11Z)/14:1(9Z)/14:1(11Z)/28:1(9Z)); CL(14:1(11Z)/14:1(9Z)/14:1(11Z)/30:0); CL(14:1(11Z)/14:1(9Z)/14:1(9Z)/18:0); CL(14:1(11Z)/14:1(9Z)/14:1(9Z)/18:1(11Z)); CL(14:1(11Z)/14:1(9Z)/14:1(9Z)/18:1(9Z)); CL(14:1(11Z)/14:1(9Z)/14:1(9Z)/20:0); CL(14:1(11Z)/14:1(9Z)/14:1(9Z)/20:1(11Z)); CL(14:1(11Z)/14:1(9Z)/14:1(9Z)/20:1(13Z)); CL(14:1(11Z)/14:1(9Z)/14:1(9Z)/22:0); CL(14:1(11Z)/14:1(9Z)/14:1(9Z)/22:1(11Z)); CL(14:1(11Z)/14:1(9Z)/14:1(9Z)/22:1(9Z)); CL(14:1(11Z)/14:1(9Z)/14:1(9Z)/24:0); CL(14:1(11Z)/14:1(9Z)/14:1(9Z)/24:1(11Z)); CL(14:1(11Z)/14:1(9Z)/14:1(9Z)/24:1(9Z)); CL(14:1(11Z)/14:1(9Z)/14:1(9Z)/26:0); CL(14:1(11Z)/14:1(9Z)/14:1(9Z)/26:1(11Z)); CL(14:1(11Z)/14:1(9Z)/14:1(9Z)/26:1(9Z)); CL(14:1(11Z)/14:1(9Z)/14:1(9Z)/28:0); CL(14:1(11Z)/14:1(9Z)/14:1(9Z)/28:1(11Z)); CL(14:1(11Z)/14:1(9Z)/14:1(9Z)/28:1(9Z)); CL(14:1(11Z)/14:1(9Z)/14:1(9Z)/30:0); CL(14:1(11Z)/14:1(9Z)/15:0/23:1(11Z)); CL(14:1(11Z)/14:1(9Z)/15:0/23:1(9Z)); CL(14:1(11Z)/14:1(9Z)/15:0/25:0); CL(14:1(11Z)/14:1(9Z)/15:0/25:1(11Z)); CL(14:1(11Z)/14:1(9Z)/15:0/25:1(9Z)); CL(14:1(11Z)/14:1(9Z)/15:0/27:0); CL(14:1(11Z)/14:1(9Z)/15:0/27:1(11Z)); CL(14:1(11Z)/14:1(9Z)/15:0/27:1(9Z)); CL(14:1(11Z)/14:1(9Z)/15:0/29:0); CL(14:1(11Z)/14:1(9Z)/15:1(11Z)/23:1(11Z)); CL(14:1(11Z)/14:1(9Z)/15:1(11Z)/23:1(9Z)); CL(14:1(11Z)/14:1(9Z)/15:1(11Z)/25:0); CL(14:1(11Z)/14:1(9Z)/15:1(11Z)/25:1(11Z)); CL(14:1(11Z)/14:1(9Z)/15:1(11Z)/25:1(9Z)); CL(14:1(11Z)/14:1(9Z)/15:1(11Z)/27:0); CL(14:1(11Z)/14:1(9Z)/15:1(11Z)/27:1(11Z)); CL(14:1(11Z)/14:1(9Z)/15:1(11Z)/27:1(9Z)); CL(14:1(11Z)/14:1(9Z)/15:1(11Z)/29:0); CL(14:1(11Z)/14:1(9Z)/15:1(9Z)/23:1(11Z)); CL(14:1(11Z)/14:1(9Z)/15:1(9Z)/23:1(9Z)); CL(14:1(11Z)/14:1(9Z)/15:1(9Z)/25:0); CL(14:1(11Z)/14:1(9Z)/15:1(9Z)/25:1(11Z)); CL(14:1(11Z)/14:1(9Z)/15:1(9Z)/25:1(9Z)); CL(14:1(11Z)/14:1(9Z)/15:1(9Z)/27:0); CL(14:1(11Z)/14:1(9Z)/15:1(9Z)/27:1(11Z)); CL(14:1(11Z)/14:1(9Z)/15:1(9Z)/27:1(9Z)); CL(14:1(11Z)/14:1(9Z)/15:1(9Z)/29:0); CL(14:1(11Z)/14:1(9Z)/16:0/16:1(11Z)); CL(14:1(11Z)/14:1(9Z)/16:0/16:1(9Z)); CL(14:1(11Z)/14:1(9Z)/16:0/18:0); CL(14:1(11Z)/14:1(9Z)/16:0/18:1(11Z)); CL(14:1(11Z)/14:1(9Z)/16:0/18:1(9Z)); CL(14:1(11Z)/14:1(9Z)/16:0/20:0); CL(14:1(11Z)/14:1(9Z)/16:0/20:1(11Z)); CL(14:1(11Z)/14:1(9Z)/16:0/20:1(13Z)); CL(14:1(11Z)/14:1(9Z)/16:0/22:0); CL(14:1(11Z)/14:1(9Z)/16:0/22:1(11Z)); CL(14:1(11Z)/14:1(9Z)/16:0/22:1(9Z)); CL(14:1(11Z)/14:1(9Z)/16:0/24:0); CL(14:1(11Z)/14:1(9Z)/16:0/24:1(11Z)); CL(14:1(11Z)/14:1(9Z)/16:0/24:1(9Z)); CL(14:1(11Z)/14:1(9Z)/16:0/26:0); CL(14:1(11Z)/14:1(9Z)/16:0/26:1(11Z)); CL(14:1(11Z)/14:1(9Z)/16:0/26:1(9Z)); CL(14:1(11Z)/14:1(9Z)/16:0/28:0); CL(14:1(11Z)/14:1(9Z)/16:0/28:1(11Z)); CL(14:1(11Z)/14:1(9Z)/16:0/28:1(9Z)); CL(14:1(11Z)/14:1(9Z)/16:1(11Z)/18:0); CL(14:1(11Z)/14:1(9Z)/16:1(11Z)/18:1(11Z)); CL(14:1(11Z)/14:1(9Z)/16:1(11Z)/18:1(9Z)); CL(14:1(11Z)/14:1(9Z)/16:1(11Z)/20:0); CL(14:1(11Z)/14:1(9Z)/16:1(11Z)/20:1(11Z)); CL(14:1(11Z)/14:1(9Z)/16:1(11Z)/20:1(13Z)); CL(14:1(11Z)/14:1(9Z)/16:1(11Z)/22:0); CL(14:1(11Z)/14:1(9Z)/16:1(11Z)/22:1(11Z)); CL(14:1(11Z)/14:1(9Z)/16:1(11Z)/22:1(9Z)); CL(14:1(11Z)/14:1(9Z)/16:1(11Z)/24:0); CL(14:1(11Z)/14:1(9Z)/16:1(11Z)/24:1(11Z)); CL(14:1(11Z)/14:1(9Z)/16:1(11Z)/24:1(9Z)); CL(14:1(11Z)/14:1(9Z)/16:1(11Z)/26:0); CL(14:1(11Z)/14:1(9Z)/16:1(11Z)/26:1(11Z)); CL(14:1(11Z)/14:1(9Z)/16:1(11Z)/26:1(9Z)); CL(14:1(11Z)/14:1(9Z)/16:1(11Z)/28:0); CL(14:1(11Z)/14:1(9Z)/16:1(11Z)/28:1(11Z)); CL(14:1(11Z)/14:1(9Z)/16:1(11Z)/28:1(9Z)); CL(14:1(11Z)/14:1(9Z)/16:1(9Z)/18:0); CL(14:1(11Z)/14:1(9Z)/16:1(9Z)/18:1(11Z)); CL(14:1(11Z)/14:1(9Z)/16:1(9Z)/18:1(9Z)); CL(14:1(11Z)/14:1(9Z)/16:1(9Z)/20:0); CL(14:1(11Z)/14:1(9Z)/16:1(9Z)/20:1(11Z)); CL(14:1(11Z)/14:1(9Z)/16:1(9Z)/20:1(13Z)); CL(14:1(11Z)/14:1(9Z)/16:1(9Z)/22:0); CL(14:1(11Z)/14:1(9Z)/16:1(9Z)/22:1(11Z)); CL(14:1(11Z)/14:1(9Z)/16:1(9Z)/22:1(9Z)); CL(14:1(11Z)/14:1(9Z)/16:1(9Z)/24:0); CL(14:1(11Z)/14:1(9Z)/16:1(9Z)/24:1(11Z)); CL(14:1(11Z)/14:1(9Z)/16:1(9Z)/24:1(9Z)); CL(14:1(11Z)/14:1(9Z)/16:1(9Z)/26:0); CL(14:1(11Z)/14:1(9Z)/16:1(9Z)/26:1(11Z)); CL(14:1(11Z)/14:1(9Z)/16:1(9Z)/26:1(9Z)); CL(14:1(11Z)/14:1(9Z)/16:1(9Z)/28:0); CL(14:1(11Z)/14:1(9Z)/16:1(9Z)/28:1(11Z)); CL(14:1(11Z)/14:1(9Z)/16:1(9Z)/28:1(9Z)); CL(14:1(11Z)/14:1(9Z)/18:0/18:1(11Z)); CL(14:1(11Z)/14:1(9Z)/18:0/18:1(9Z)); CL(14:1(11Z)/14:1(9Z)/18:0/20:0); CL(14:1(11Z)/14:1(9Z)/18:0/20:1(11Z)); CL(14:1(11Z)/14:1(9Z)/18:0/20:1(13Z)); CL(14:1(11Z)/14:1(9Z)/18:0/22:0); CL(14:1(11Z)/14:1(9Z)/18:0/22:1(11Z)); CL(14:1(11Z)/14:1(9Z)/18:0/22:1(9Z)); CL(14:1(11Z)/14:1(9Z)/18:0/24:0); CL(14:1(11Z)/14:1(9Z)/18:0/24:1(11Z)); CL(14:1(11Z)/14:1(9Z)/18:0/24:1(9Z)); CL(14:1(11Z)/14:1(9Z)/18:0/26:0); CL(14:1(11Z)/14:1(9Z)/18:0/26:1(11Z)); CL(14:1(11Z)/14:1(9Z)/18:0/26:1(9Z)); CL(14:1(11Z)/14:1(9Z)/18:1(11Z)/20:0); CL(14:1(11Z)/14:1(9Z)/18:1(11Z)/20:1(11Z)); CL(14:1(11Z)/14:1(9Z)/18:1(11Z)/20:1(13Z)); CL(14:1(11Z)/14:1(9Z)/18:1(11Z)/22:0); CL(14:1(11Z)/14:1(9Z)/18:1(11Z)/22:1(11Z)); CL(14:1(11Z)/14:1(9Z)/18:1(11Z)/22:1(9Z)); CL(14:1(11Z)/14:1(9Z)/18:1(11Z)/24:0); CL(14:1(11Z)/14:1(9Z)/18:1(11Z)/24:1(11Z)); CL(14:1(11Z)/14:1(9Z)/18:1(11Z)/24:1(9Z)); CL(14:1(11Z)/14:1(9Z)/18:1(11Z)/26:0); CL(14:1(11Z)/14:1(9Z)/18:1(11Z)/26:1(11Z)); CL(14:1(11Z)/14:1(9Z)/18:1(11Z)/26:1(9Z)); CL(14:1(11Z)/14:1(9Z)/18:1(9Z)/20:0); CL(14:1(11Z)/14:1(9Z)/18:1(9Z)/20:1(11Z)); CL(14:1(11Z)/14:1(9Z)/18:1(9Z)/20:1(13Z)); CL(14:1(11Z)/14:1(9Z)/18:1(9Z)/22:0); CL(14:1(11Z)/14:1(9Z)/18:1(9Z)/22:1(11Z)); CL(14:1(11Z)/14:1(9Z)/18:1(9Z)/22:1(9Z)); CL(14:1(11Z)/14:1(9Z)/18:1(9Z)/24:0); CL(14:1(11Z)/14:1(9Z)/18:1(9Z)/24:1(11Z)); CL(14:1(11Z)/14:1(9Z)/18:1(9Z)/24:1(9Z)); CL(14:1(11Z)/14:1(9Z)/18:1(9Z)/26:0); CL(14:1(11Z)/14:1(9Z)/18:1(9Z)/26:1(11Z)); CL(14:1(11Z)/14:1(9Z)/18:1(9Z)/26:1(9Z)); CL(14:1(11Z)/14:1(9Z)/20:0/20:1(11Z)); CL(14:1(11Z)/14:1(9Z)/20:0/20:1(13Z)); CL(14:1(11Z)/14:1(9Z)/20:0/22:0); CL(14:1(11Z)/14:1(9Z)/20:0/22:1(11Z)); CL(14:1(11Z)/14:1(9Z)/20:0/22:1(9Z)); CL(14:1(11Z)/14:1(9Z)/20:0/24:0); CL(14:1(11Z)/14:1(9Z)/20:0/24:1(11Z)); CL(14:1(11Z)/14:1(9Z)/20:0/24:1(9Z)); CL(14:1(11Z)/14:1(9Z)/20:1(11Z)/22:0); CL(14:1(11Z)/14:1(9Z)/20:1(11Z)/22:1(11Z)); CL(14:1(11Z)/14:1(9Z)/20:1(11Z)/22:1(9Z)); CL(14:1(11Z)/14:1(9Z)/20:1(11Z)/24:0); CL(14:1(11Z)/14:1(9Z)/20:1(11Z)/24:1(11Z)); CL(14:1(11Z)/14:1(9Z)/20:1(11Z)/24:1(9Z)); CL(14:1(11Z)/14:1(9Z)/20:1(13Z)/22:0); CL(14:1(11Z)/14:1(9Z)/20:1(13Z)/22:1(11Z)); CL(14:1(11Z)/14:1(9Z)/20:1(13Z)/22:1(9Z)); CL(14:1(11Z)/14:1(9Z)/20:1(13Z)/24:0); CL(14:1(11Z)/14:1(9Z)/20:1(13Z)/24:1(11Z)); CL(14:1(11Z)/14:1(9Z)/20:1(13Z)/24:1(9Z)); CL(14:1(11Z)/14:1(9Z)/22:0/22:1(11Z)); CL(14:1(11Z)/14:1(9Z)/22:0/22:1(9Z)); CL(14:1(11Z)/15:0/15:0/16:0); CL(14:1(11Z)/15:0/15:0/16:1(11Z)); CL(14:1(11Z)/15:0/15:0/16:1(9Z)); CL(14:1(11Z)/15:0/15:0/18:0); CL(14:1(11Z)/15:0/15:0/18:1(11Z)); CL(14:1(11Z)/15:0/15:0/18:1(9Z)); CL(14:1(11Z)/15:0/15:0/20:0); CL(14:1(11Z)/15:0/15:0/20:1(11Z)); CL(14:1(11Z)/15:0/15:0/20:1(13Z)); CL(14:1(11Z)/15:0/15:0/22:0); CL(14:1(11Z)/15:0/15:0/22:1(11Z)); CL(14:1(11Z)/15:0/15:0/22:1(9Z)); CL(14:1(11Z)/15:0/15:0/24:0); CL(14:1(11Z)/15:0/15:0/24:1(11Z)); CL(14:1(11Z)/15:0/15:0/24:1(9Z)); CL(14:1(11Z)/15:0/15:0/26:0); CL(14:1(11Z)/15:0/15:0/26:1(11Z)); CL(14:1(11Z)/15:0/15:0/26:1(9Z)); CL(14:1(11Z)/15:0/15:0/28:0); CL(14:1(11Z)/15:0/15:0/28:1(11Z)); CL(14:1(11Z)/15:0/15:0/28:1(9Z)); CL(14:1(11Z)/15:0/15:1(11Z)/16:0); CL(14:1(11Z)/15:0/15:1(11Z)/16:1(11Z)); CL(14:1(11Z)/15:0/15:1(11Z)/16:1(9Z)); CL(14:1(11Z)/15:0/15:1(11Z)/18:0); CL(14:1(11Z)/15:0/15:1(11Z)/18:1(11Z)); CL(14:1(11Z)/15:0/15:1(11Z)/18:1(9Z)); CL(14:1(11Z)/15:0/15:1(11Z)/20:0); CL(14:1(11Z)/15:0/15:1(11Z)/20:1(11Z)); CL(14:1(11Z)/15:0/15:1(11Z)/20:1(13Z)); CL(14:1(11Z)/15:0/15:1(11Z)/22:0); CL(14:1(11Z)/15:0/15:1(11Z)/22:1(11Z)); CL(14:1(11Z)/15:0/15:1(11Z)/22:1(9Z)); CL(14:1(11Z)/15:0/15:1(11Z)/24:0); CL(14:1(11Z)/15:0/15:1(11Z)/24:1(11Z)); CL(14:1(11Z)/15:0/15:1(11Z)/24:1(9Z)); CL(14:1(11Z)/15:0/15:1(11Z)/26:0); CL(14:1(11Z)/15:0/15:1(11Z)/26:1(11Z)); CL(14:1(11Z)/15:0/15:1(11Z)/26:1(9Z)); CL(14:1(11Z)/15:0/15:1(11Z)/28:0); CL(14:1(11Z)/15:0/15:1(11Z)/28:1(11Z)); CL(14:1(11Z)/15:0/15:1(11Z)/28:1(9Z)); CL(14:1(11Z)/15:0/15:1(9Z)/16:0); CL(14:1(11Z)/15:0/15:1(9Z)/16:1(11Z)); CL(14:1(11Z)/15:0/15:1(9Z)/16:1(9Z)); CL(14:1(11Z)/15:0/15:1(9Z)/18:0); CL(14:1(11Z)/15:0/15:1(9Z)/18:1(11Z)); CL(14:1(11Z)/15:0/15:1(9Z)/18:1(9Z)); CL(14:1(11Z)/15:0/15:1(9Z)/20:0); CL(14:1(11Z)/15:0/15:1(9Z)/20:1(11Z)); CL(14:1(11Z)/15:0/15:1(9Z)/20:1(13Z)); CL(14:1(11Z)/15:0/15:1(9Z)/22:0); CL(14:1(11Z)/15:0/15:1(9Z)/22:1(11Z)); CL(14:1(11Z)/15:0/15:1(9Z)/22:1(9Z)); CL(14:1(11Z)/15:0/15:1(9Z)/24:0); CL(14:1(11Z)/15:0/15:1(9Z)/24:1(11Z)); CL(14:1(11Z)/15:0/15:1(9Z)/24:1(9Z)); CL(14:1(11Z)/15:0/15:1(9Z)/26:0); CL(14:1(11Z)/15:0/15:1(9Z)/26:1(11Z)); CL(14:1(11Z)/15:0/15:1(9Z)/26:1(9Z)); CL(14:1(11Z)/15:0/15:1(9Z)/28:0); CL(14:1(11Z)/15:0/15:1(9Z)/28:1(11Z)); CL(14:1(11Z)/15:0/15:1(9Z)/28:1(9Z)); CL(14:1(11Z)/15:0/16:0/23:1(11Z)); CL(14:1(11Z)/15:0/16:0/23:1(9Z)); CL(14:1(11Z)/15:0/16:0/25:0); CL(14:1(11Z)/15:0/16:0/25:1(11Z)); CL(14:1(11Z)/15:0/16:0/25:1(9Z)); CL(14:1(11Z)/15:0/16:0/27:0); CL(14:1(11Z)/15:0/16:0/27:1(11Z)); CL(14:1(11Z)/15:0/16:0/27:1(9Z)); CL(14:1(11Z)/15:0/16:1(11Z)/23:1(11Z)); CL(14:1(11Z)/15:0/16:1(11Z)/23:1(9Z)); CL(14:1(11Z)/15:0/16:1(11Z)/25:0); CL(14:1(11Z)/15:0/16:1(11Z)/25:1(11Z)); CL(14:1(11Z)/15:0/16:1(11Z)/25:1(9Z)); CL(14:1(11Z)/15:0/16:1(11Z)/27:0); CL(14:1(11Z)/15:0/16:1(11Z)/27:1(11Z)); CL(14:1(11Z)/15:0/16:1(11Z)/27:1(9Z)); CL(14:1(11Z)/15:0/16:1(9Z)/23:1(11Z)); CL(14:1(11Z)/15:0/16:1(9Z)/23:1(9Z)); CL(14:1(11Z)/15:0/16:1(9Z)/25:0); CL(14:1(11Z)/15:0/16:1(9Z)/25:1(11Z)); CL(14:1(11Z)/15:0/16:1(9Z)/25:1(9Z)); CL(14:1(11Z)/15:0/16:1(9Z)/27:0); CL(14:1(11Z)/15:0/16:1(9Z)/27:1(11Z)); CL(14:1(11Z)/15:0/16:1(9Z)/27:1(9Z)); CL(14:1(11Z)/15:0/18:0/23:1(11Z)); CL(14:1(11Z)/15:0/18:0/23:1(9Z)); CL(14:1(11Z)/15:0/18:0/25:0); CL(14:1(11Z)/15:0/18:0/25:1(11Z)); CL(14:1(11Z)/15:0/18:0/25:1(9Z)); CL(14:1(11Z)/15:0/18:1(11Z)/23:1(11Z)); CL(14:1(11Z)/15:0/18:1(11Z)/23:1(9Z)); CL(14:1(11Z)/15:0/18:1(11Z)/25:0); CL(14:1(11Z)/15:0/18:1(11Z)/25:1(11Z)); CL(14:1(11Z)/15:0/18:1(11Z)/25:1(9Z)); CL(14:1(11Z)/15:0/18:1(9Z)/23:1(11Z)); CL(14:1(11Z)/15:0/18:1(9Z)/23:1(9Z)); CL(14:1(11Z)/15:0/18:1(9Z)/25:0); CL(14:1(11Z)/15:0/18:1(9Z)/25:1(11Z)); CL(14:1(11Z)/15:0/18:1(9Z)/25:1(9Z)); CL(14:1(11Z)/15:0/20:0/23:1(11Z)); CL(14:1(11Z)/15:0/20:0/23:1(9Z)); CL(14:1(11Z)/15:0/20:1(11Z)/23:1(11Z)); CL(14:1(11Z)/15:0/20:1(11Z)/23:1(9Z)); CL(14:1(11Z)/15:0/20:1(13Z)/23:1(11Z)); CL(14:1(11Z)/15:0/20:1(13Z)/23:1(9Z)); CL(14:1(11Z)/15:1(11Z)/15:1(11Z)/16:0); CL(14:1(11Z)/15:1(11Z)/15:1(11Z)/16:1(11Z)); CL(14:1(11Z)/15:1(11Z)/15:1(11Z)/16:1(9Z)); CL(14:1(11Z)/15:1(11Z)/15:1(11Z)/18:0); CL(14:1(11Z)/15:1(11Z)/15:1(11Z)/18:1(11Z)); CL(14:1(11Z)/15:1(11Z)/15:1(11Z)/18:1(9Z)); CL(14:1(11Z)/15:1(11Z)/15:1(11Z)/20:0); CL(14:1(11Z)/15:1(11Z)/15:1(11Z)/20:1(11Z)); CL(14:1(11Z)/15:1(11Z)/15:1(11Z)/20:1(13Z)); CL(14:1(11Z)/15:1(11Z)/15:1(11Z)/22:0); CL(14:1(11Z)/15:1(11Z)/15:1(11Z)/22:1(11Z)); CL(14:1(11Z)/15:1(11Z)/15:1(11Z)/22:1(9Z)); CL(14:1(11Z)/15:1(11Z)/15:1(11Z)/24:0); CL(14:1(11Z)/15:1(11Z)/15:1(11Z)/24:1(11Z)); CL(14:1(11Z)/15:1(11Z)/15:1(11Z)/24:1(9Z)); CL(14:1(11Z)/15:1(11Z)/15:1(11Z)/26:0); CL(14:1(11Z)/15:1(11Z)/15:1(11Z)/26:1(11Z)); CL(14:1(11Z)/15:1(11Z)/15:1(11Z)/26:1(9Z)); CL(14:1(11Z)/15:1(11Z)/15:1(11Z)/28:0); CL(14:1(11Z)/15:1(11Z)/15:1(11Z)/28:1(11Z)); CL(14:1(11Z)/15:1(11Z)/15:1(11Z)/28:1(9Z)); CL(14:1(11Z)/15:1(11Z)/15:1(9Z)/16:0); CL(14:1(11Z)/15:1(11Z)/15:1(9Z)/16:1(11Z)); CL(14:1(11Z)/15:1(11Z)/15:1(9Z)/16:1(9Z)); CL(14:1(11Z)/15:1(11Z)/15:1(9Z)/18:0); CL(14:1(11Z)/15:1(11Z)/15:1(9Z)/18:1(11Z)); CL(14:1(11Z)/15:1(11Z)/15:1(9Z)/18:1(9Z)); CL(14:1(11Z)/15:1(11Z)/15:1(9Z)/20:0); CL(14:1(11Z)/15:1(11Z)/15:1(9Z)/20:1(11Z)); CL(14:1(11Z)/15:1(11Z)/15:1(9Z)/20:1(13Z)); CL(14:1(11Z)/15:1(11Z)/15:1(9Z)/22:0); CL(14:1(11Z)/15:1(11Z)/15:1(9Z)/22:1(11Z)); CL(14:1(11Z)/15:1(11Z)/15:1(9Z)/22:1(9Z)); CL(14:1(11Z)/15:1(11Z)/15:1(9Z)/24:0); CL(14:1(11Z)/15:1(11Z)/15:1(9Z)/24:1(11Z)); CL(14:1(11Z)/15:1(11Z)/15:1(9Z)/24:1(9Z)); CL(14:1(11Z)/15:1(11Z)/15:1(9Z)/26:0); CL(14:1(11Z)/15:1(11Z)/15:1(9Z)/26:1(11Z)); CL(14:1(11Z)/15:1(11Z)/15:1(9Z)/26:1(9Z)); CL(14:1(11Z)/15:1(11Z)/15:1(9Z)/28:0); CL(14:1(11Z)/15:1(11Z)/15:1(9Z)/28:1(11Z)); CL(14:1(11Z)/15:1(11Z)/15:1(9Z)/28:1(9Z)); CL(14:1(11Z)/15:1(11Z)/16:0/23:1(11Z)); CL(14:1(11Z)/15:1(11Z)/16:0/23:1(9Z)); CL(14:1(11Z)/15:1(11Z)/16:0/25:0); CL(14:1(11Z)/15:1(11Z)/16:0/25:1(11Z)); CL(14:1(11Z)/15:1(11Z)/16:0/25:1(9Z)); CL(14:1(11Z)/15:1(11Z)/16:0/27:0); CL(14:1(11Z)/15:1(11Z)/16:0/27:1(11Z)); CL(14:1(11Z)/15:1(11Z)/16:0/27:1(9Z)); CL(14:1(11Z)/15:1(11Z)/16:1(11Z)/23:1(11Z)); CL(14:1(11Z)/15:1(11Z)/16:1(11Z)/23:1(9Z)); CL(14:1(11Z)/15:1(11Z)/16:1(11Z)/25:0); CL(14:1(11Z)/15:1(11Z)/16:1(11Z)/25:1(11Z)); CL(14:1(11Z)/15:1(11Z)/16:1(11Z)/25:1(9Z)); CL(14:1(11Z)/15:1(11Z)/16:1(11Z)/27:0); CL(14:1(11Z)/15:1(11Z)/16:1(11Z)/27:1(11Z)); CL(14:1(11Z)/15:1(11Z)/16:1(11Z)/27:1(9Z)); CL(14:1(11Z)/15:1(11Z)/16:1(9Z)/23:1(11Z)); CL(14:1(11Z)/15:1(11Z)/16:1(9Z)/23:1(9Z)); CL(14:1(11Z)/15:1(11Z)/16:1(9Z)/25:0); CL(14:1(11Z)/15:1(11Z)/16:1(9Z)/25:1(11Z)); CL(14:1(11Z)/15:1(11Z)/16:1(9Z)/25:1(9Z)); CL(14:1(11Z)/15:1(11Z)/16:1(9Z)/27:0); CL(14:1(11Z)/15:1(11Z)/16:1(9Z)/27:1(11Z)); CL(14:1(11Z)/15:1(11Z)/16:1(9Z)/27:1(9Z)); CL(14:1(11Z)/15:1(11Z)/18:0/23:1(11Z)); CL(14:1(11Z)/15:1(11Z)/18:0/23:1(9Z)); CL(14:1(11Z)/15:1(11Z)/18:0/25:0); CL(14:1(11Z)/15:1(11Z)/18:0/25:1(11Z)); CL(14:1(11Z)/15:1(11Z)/18:0/25:1(9Z)); CL(14:1(11Z)/15:1(11Z)/18:1(11Z)/23:1(11Z)); CL(14:1(11Z)/15:1(11Z)/18:1(11Z)/23:1(9Z)); CL(14:1(11Z)/15:1(11Z)/18:1(11Z)/25:0); CL(14:1(11Z)/15:1(11Z)/18:1(11Z)/25:1(11Z)); CL(14:1(11Z)/15:1(11Z)/18:1(11Z)/25:1(9Z)); CL(14:1(11Z)/15:1(11Z)/18:1(9Z)/23:1(11Z)); CL(14:1(11Z)/15:1(11Z)/18:1(9Z)/23:1(9Z)); CL(14:1(11Z)/15:1(11Z)/18:1(9Z)/25:0); CL(14:1(11Z)/15:1(11Z)/18:1(9Z)/25:1(11Z)); CL(14:1(11Z)/15:1(11Z)/18:1(9Z)/25:1(9Z)); CL(14:1(11Z)/15:1(11Z)/20:0/23:1(11Z)); CL(14:1(11Z)/15:1(11Z)/20:0/23:1(9Z)); CL(14:1(11Z)/15:1(11Z)/20:1(11Z)/23:1(11Z)); CL(14:1(11Z)/15:1(11Z)/20:1(11Z)/23:1(9Z)); CL(14:1(11Z)/15:1(11Z)/20:1(13Z)/23:1(11Z)); CL(14:1(11Z)/15:1(11Z)/20:1(13Z)/23:1(9Z)); CL(14:1(11Z)/15:1(9Z)/15:1(11Z)/16:0); CL(14:1(11Z)/15:1(9Z)/15:1(11Z)/16:1(11Z)); CL(14:1(11Z)/15:1(9Z)/15:1(11Z)/16:1(9Z)); CL(14:1(11Z)/15:1(9Z)/15:1(11Z)/18:0); CL(14:1(11Z)/15:1(9Z)/15:1(11Z)/18:1(11Z)); CL(14:1(11Z)/15:1(9Z)/15:1(11Z)/18:1(9Z)); CL(14:1(11Z)/15:1(9Z)/15:1(11Z)/20:0); CL(14:1(11Z)/15:1(9Z)/15:1(11Z)/20:1(11Z)); CL(14:1(11Z)/15:1(9Z)/15:1(11Z)/20:1(13Z)); CL(14:1(11Z)/15:1(9Z)/15:1(11Z)/22:0); CL(14:1(11Z)/15:1(9Z)/15:1(11Z)/22:1(11Z)); CL(14:1(11Z)/15:1(9Z)/15:1(11Z)/22:1(9Z)); CL(14:1(11Z)/15:1(9Z)/15:1(11Z)/24:0); CL(14:1(11Z)/15:1(9Z)/15:1(11Z)/24:1(11Z)); CL(14:1(11Z)/15:1(9Z)/15:1(11Z)/24:1(9Z)); CL(14:1(11Z)/15:1(9Z)/15:1(11Z)/26:0); CL(14:1(11Z)/15:1(9Z)/15:1(11Z)/26:1(11Z)); CL(14:1(11Z)/15:1(9Z)/15:1(11Z)/26:1(9Z)); CL(14:1(11Z)/15:1(9Z)/15:1(11Z)/28:0); CL(14:1(11Z)/15:1(9Z)/15:1(11Z)/28:1(11Z)); CL(14:1(11Z)/15:1(9Z)/15:1(11Z)/28:1(9Z)); CL(14:1(11Z)/15:1(9Z)/15:1(9Z)/16:0); CL(14:1(11Z)/15:1(9Z)/15:1(9Z)/16:1(11Z)); CL(14:1(11Z)/15:1(9Z)/15:1(9Z)/16:1(9Z)); CL(14:1(11Z)/15:1(9Z)/15:1(9Z)/18:0); CL(14:1(11Z)/15:1(9Z)/15:1(9Z)/18:1(11Z)); CL(14:1(11Z)/15:1(9Z)/15:1(9Z)/18:1(9Z)); CL(14:1(11Z)/15:1(9Z)/15:1(9Z)/20:0); CL(14:1(11Z)/15:1(9Z)/15:1(9Z)/20:1(11Z)); CL(14:1(11Z)/15:1(9Z)/15:1(9Z)/20:1(13Z)); CL(14:1(11Z)/15:1(9Z)/15:1(9Z)/22:0); CL(14:1(11Z)/15:1(9Z)/15:1(9Z)/22:1(11Z)); CL(14:1(11Z)/15:1(9Z)/15:1(9Z)/22:1(9Z)); CL(14:1(11Z)/15:1(9Z)/15:1(9Z)/24:0); CL(14:1(11Z)/15:1(9Z)/15:1(9Z)/24:1(11Z)); CL(14:1(11Z)/15:1(9Z)/15:1(9Z)/24:1(9Z)); CL(14:1(11Z)/15:1(9Z)/15:1(9Z)/26:0); CL(14:1(11Z)/15:1(9Z)/15:1(9Z)/26:1(11Z)); CL(14:1(11Z)/15:1(9Z)/15:1(9Z)/26:1(9Z)); CL(14:1(11Z)/15:1(9Z)/15:1(9Z)/28:0); CL(14:1(11Z)/15:1(9Z)/15:1(9Z)/28:1(11Z)); CL(14:1(11Z)/15:1(9Z)/15:1(9Z)/28:1(9Z)); CL(14:1(11Z)/15:1(9Z)/16:0/23:1(11Z)); CL(14:1(11Z)/15:1(9Z)/16:0/23:1(9Z)); CL(14:1(11Z)/15:1(9Z)/16:0/25:0); CL(14:1(11Z)/15:1(9Z)/16:0/25:1(11Z)); CL(14:1(11Z)/15:1(9Z)/16:0/25:1(9Z)); CL(14:1(11Z)/15:1(9Z)/16:0/27:0); CL(14:1(11Z)/15:1(9Z)/16:0/27:1(11Z)); CL(14:1(11Z)/15:1(9Z)/16:0/27:1(9Z)); CL(14:1(11Z)/15:1(9Z)/16:1(11Z)/23:1(11Z)); CL(14:1(11Z)/15:1(9Z)/16:1(11Z)/23:1(9Z)); CL(14:1(11Z)/15:1(9Z)/16:1(11Z)/25:0); CL(14:1(11Z)/15:1(9Z)/16:1(11Z)/25:1(11Z)); CL(14:1(11Z)/15:1(9Z)/16:1(11Z)/25:1(9Z)); CL(14:1(11Z)/15:1(9Z)/16:1(11Z)/27:0); CL(14:1(11Z)/15:1(9Z)/16:1(11Z)/27:1(11Z)); CL(14:1(11Z)/15:1(9Z)/16:1(11Z)/27:1(9Z)); CL(14:1(11Z)/15:1(9Z)/16:1(9Z)/23:1(11Z)); CL(14:1(11Z)/15:1(9Z)/16:1(9Z)/23:1(9Z)); CL(14:1(11Z)/15:1(9Z)/16:1(9Z)/25:0); CL(14:1(11Z)/15:1(9Z)/16:1(9Z)/25:1(11Z)); CL(14:1(11Z)/15:1(9Z)/16:1(9Z)/25:1(9Z)); CL(14:1(11Z)/15:1(9Z)/16:1(9Z)/27:0); CL(14:1(11Z)/15:1(9Z)/16:1(9Z)/27:1(11Z)); CL(14:1(11Z)/15:1(9Z)/16:1(9Z)/27:1(9Z)); CL(14:1(11Z)/15:1(9Z)/18:0/23:1(11Z)); CL(14:1(11Z)/15:1(9Z)/18:0/23:1(9Z)); CL(14:1(11Z)/15:1(9Z)/18:0/25:0); CL(14:1(11Z)/15:1(9Z)/18:0/25:1(11Z)); CL(14:1(11Z)/15:1(9Z)/18:0/25:1(9Z)); CL(14:1(11Z)/15:1(9Z)/18:1(11Z)/23:1(11Z)); CL(14:1(11Z)/15:1(9Z)/18:1(11Z)/23:1(9Z)); CL(14:1(11Z)/15:1(9Z)/18:1(11Z)/25:0); CL(14:1(11Z)/15:1(9Z)/18:1(11Z)/25:1(11Z)); CL(14:1(11Z)/15:1(9Z)/18:1(11Z)/25:1(9Z)); CL(14:1(11Z)/15:1(9Z)/18:1(9Z)/23:1(11Z)); CL(14:1(11Z)/15:1(9Z)/18:1(9Z)/23:1(9Z)); CL(14:1(11Z)/15:1(9Z)/18:1(9Z)/25:0); CL(14:1(11Z)/15:1(9Z)/18:1(9Z)/25:1(11Z)); CL(14:1(11Z)/15:1(9Z)/18:1(9Z)/25:1(9Z)); CL(14:1(11Z)/15:1(9Z)/20:0/23:1(11Z)); CL(14:1(11Z)/15:1(9Z)/20:0/23:1(9Z)); CL(14:1(11Z)/15:1(9Z)/20:1(11Z)/23:1(11Z)); CL(14:1(11Z)/15:1(9Z)/20:1(11Z)/23:1(9Z)); CL(14:1(11Z)/15:1(9Z)/20:1(13Z)/23:1(11Z))